# 7,9,12-Decaketide intermediate 1
KEGG compound C18330

Properties
- Formula: C20H21O10SR

Reactions
- 3,5,7,9,11,13,15,17,19-Nonaoxo-eicosanoyl-[acp] <=> 7,9,12-Decaketide intermediate 1 (R09260)
- 7,9,12-Decaketide intermediate 1 + NADPH + H+ <=> 7,9,12-Decaketide intermediate 2 + NADP+ (R09263, EC 1.1.1.-)

Pathways
- Biosynthesis of type II polyketide backbone (map01056)
- Metabolic pathways (map01100)
- Biosynthesis of secondary metabolites (map01110)

Modules
- Type II polyketide backbone biosynthesis, acyl-CoA + malonyl-CoA => polyketide (M00778)

Comment
- Generic compound in reaction hierarchy

Cross-references
- PubChem: 124489004
- ChEBI: 81676
